MNXR197269: ceramidase

Reaction: sphing-4-enine + H(+) + dodecanoate = N-dodecanoylsphing-4-enine + H2O
Mass and charge balanced.
Compounds:
- sphing-4-enine (MNXM1364420; chebi:26743), C18H37NO2, charge 0, SMILES CCCCCCCCCCCCCC=C[C@@H](O)[C@@H](N)CO
- H(+) (MNXM1; mnx:PROTON), H, charge 1, SMILES [H+]
- dodecanoate (MNXM402; chebi:18262), C12H23O2, charge -1, SMILES CCCCCCCCCCCC(=O)[O-]
- N-dodecanoylsphing-4-enine (MNXM46112; chebi:72956), C30H59NO3, charge 0, SMILES CCCCCCCCCCCCC/C=C/[C@@H](O)[C@H](CO)NC(=O)CCCCCCCCCCC
- H2O (WATER; mnx:WATER), H2O, charge 0, SMILES [H]O[H]
EC numbers: 3.5.1.23 (ceramidase)

The same reaction in each source database:
- SABIO-RK 7029: Dodecanoate + Sphingosine = H2O + N-Dodecanoylsphingosine
